Reaction: 1-Phenylimidazole + PGIS <-> Enzyme-ligand complex (SABIO-RK)

Homo sapiens: prostaglandin-I synthase (EC 5.3.99.4), PTGIS (Q16647). Source: Characterization of heme environment and mechanism of peroxide bond cleavage in human prostacyclin synthase (PMID 16406803).
  - 1-Phenylimidazole + PGIS => Enzyme-ligand complex; tissue aorta